# probable transcriptional regulator (PA3220)

Organism: Pseudomonas aeruginosa PAO1
Location: Cytoplasmic
General function: regulation of transcription, DNA-templated
Specific function: sequence-specific DNA binding transcription factor activity, sequence-specific DNA binding, DNA binding